CDP-acylglycerol (cpd12055) in ModelSEED biochemistry

formula C13H18N3O14P2R, charge -2, mass 503.0; SMILES *C(=O)OC[C@@H](O)COP(=O)([O-])OP(=O)([O-])OC[C@H]1O[C@@H](n2ccc(N)nc2=O)[C@H](O)[C@@H]1O

Synonyms: 1-Acyl-sn-glycero-3-cytidine-5'-diphosphate; a 1-acyl-sn-glycero-3-cytidine-5'-diphosphate; a CDP-monoacylglycerol

KEGG C02255; MetaCyc CDP-ACYLGLYCEROL

Formed in:
- CTP + acylglycerol 3-phosphate <=> PPi + CDP-acylglycerol (rxn11217)
Consumed in:
- Arachidonyl-CoA + CDP-acylglycerol <=> CoA + CDP-diacylglycerol (rxn06042, EC 2.3.1.70)
- Glycerol-3-phosphate + CDP-acylglycerol <=> CMP + lysophosphatidylglycerol 1-phosphate (rxn11261)